A KEGG ortholog group

## Reactions catalysed
- S-Adenosyl-L-methionine + Caffeoyl-CoA <=> S-Adenosyl-L-homocysteine + Feruloyl-CoA (R01942)
- 5-Hydroxyferuloyl-CoA + S-Adenosyl-L-methionine <=> Sinapoyl-CoA + S-Adenosyl-L-homocysteine (R06578)

## Pathways
- Phenylpropanoid biosynthesis (map00940)
- Flavonoid biosynthesis (map00941)
- Stilbenoid, diarylheptanoid and gingerol biosynthesis (map00945)
- Metabolic pathways (map01100)
- Biosynthesis of secondary metabolites (map01110)

## Modules
- Monolignol biosynthesis, phenylalanine/tyrosine => monolignol (M00039)

## Functional classification
- Enzymes > 2. Transferases > 2.1  Transferring one-carbon groups > 2.1.1  Methyltransferases > 2.1.1.104  this ortholog

Name of this ortholog: caffeoyl-CoA O-methyltransferase
KEGG ortholog K00588
EC: 2.1.1.104

## Genes in model organisms
- Arabidopsis thaliana (thale cress): AT1G24735, CCOAMT, AT4G26220, CCoAOMT1
- Oryza sativa japonica (Japanese rice): 4340240, 4347397

## Cross-references
- COG: COG4122
- GO: 0042409

## References
- Do CT et al. Both caffeoyl Coenzyme A 3-O-methyltransferase 1 and caffeic acid O-methyltransferase 1 are involved in redundant functions for lignin, flavonoids  and sinapoyl malate biosynthesis in Arabidopsis. Planta 226:1117-29 (2007) doi:10.1007/s00425-007-0558-3
